EC 3.1.6.12: N-acetylgalactosamine-4-sulfatase (BRENDA) (part 2 of 3)
Reaction: hydrolysis of the 4-sulfate groups of the N-acetyl-D-galactosamine 4-sulfate units of chondroitin sulfate and dermatan sulfate

Balbaa, M.; El-Kersh, M.; Mansour, H.; Yacout, G.; Isamil, M.; malky, A.; Bassiouny, K.; Abdel-Monem, N.; Kandeel, K. Activity of some hepatic enzymes in Schistosomiasis and concomitant alterations of arylsulfatase B (2004), J. Biochem. Mol. Biol., 37, 223-228.
Organisms: Mus musculus
Substrates and products: p-nitrocatechol sulfate + H2O -> p-nitrocatechol + sulfate
KM: 3.2 mM for p-nitrocatechol sulfate (pH 7.4, 37°C, enzyme from animals infected with Schistosoma mansoni); 3.9 mM for p-nitrocatechol sulfate (pH 7.4, 37°C, enzyme from animals without infection)
Specific activity: 1.68 µmol/min/mg (enzyme from animals without infection); 2.335 µmol/min/mg (enzyme from animals infected with Schistosoma mansoni)
Source tissue: liver (of animals infected with Schistosoma mansoni. The infection causes a significant increase in activity of arylsulfatase B)
pH optimum: 6 (enzyme from animals without infection, maximal activity is about 60% of the activity of the enzyme from animals infected with Schistosoma mansoni); 7 (enzyme from animals infected with Schistosoma mansoni)
pH range: 4.8-8 (pH 4.8: about 80% of maximal activity, pH 8.0: about 60% of maximal activity, enzyme from animals infected with Schistosoma mansoni); 5-7 (pH 5.0: about 20% of maximal activity, pH 7.0: about 55% of maximal activity enzyme from animals without infection)
Thermal stability: 10-70 °C (pH 6.0, the enzyme from animals infected with Schistosoma mansoni shows more stability than that of the control, the stability at 50°C is identical to the enzyme from control)
Names used: ASB

Christianson, T.M.; Starr, C.M.; Zankel, T.C. Overexpression of inactive arylsulfatase mutants and in vitro activation by light-dependent oxidation with vanadate (2004), Biochem. J., 382, 581-587.
Organisms: Homo sapiens
Protein: ARSB (P15848)
Substrates and products: 4-methylumbelliferyl sulfate + H2O -> 4-methylumbelliferone + sulfate; 4-methylumbelliferyl sulfate + H2O -> 4-methylumbelliferol + sulfate
Activators (+): vanadate (maximal activation achieved for mutant arylsulfatase B C91S at highest vanadate concentration of 0.4 mM with concomitant irradation for 120 min)
Source tissue: liver
Post-translational modification: conversion of an active-site cysteine into a formylglycine
Variants: C91S (catalytically inactive enzyme can be converted into an active enzyme form by vanadate and light); C91S (present at significantly higher levels in conditioned media when compared with the wild type)
Cloning: overexpression in CHO-K1
Purification: mutant C91S purified on a anti-ASB affinity column prepared by coupling the antibody with NHS-sepharose beads; mutant enzyme C91S
Names used: arylsulfatase B

Balbaa, M.; Bassiouny, K. In vitro effect of schistosomicidal drugs on hepatic arylsulfatase B from the schistosoma-infected mouse (2006), J. Enzyme Inhib. Med. Chem., 21, 81-85.
Organisms: Mus musculus
Protein: healthy and Schistosoma-infected animals
Substrates and products: p-nitrocatechol sulfate + H2O -> p-nitrocatechol + sulfate
Inhibitors (-): praziquantel
Ki: 0.55 mM for praziquantel (pH 6.0, 37°C)
KM: 3 mM for p-nitrocatechol sulfate (pH 6.0, 37°C, Schistosoma-infected animals); 3.5 mM for p-nitrocatechol sulfate (pH 6.0, 37°C, healthy animals)
Source tissue: liver
Subunits: x * 60000, SDS-PAGE
Molecular weight: 60000 Da (x * 60000, SDS-PAGE)
Names used: arylsulfatase B

Bhattacharyya, S.; Look, D.; Tobacman, J.K. Increased arylsulfatase B activity in cystic fibrosis cells following correction of CFTR (2007), Clin. Chim. Acta, 380, 122-127.
Organisms: Homo sapiens
Substrates and products: N-acetylgalactosamine 4-sulfate + H2O -> N-acetylgalactosamine + sulfate
Metals and ions: Ca2+
Inhibitors (-): phosphate
Specific activity: 0.00129 µmol/min/mg (in cystic fibrosis N6 cells); 0.00138 µmol/min/mg (in cystic fibrosis IB3-1 cells); 0.00193 µmol/min/mg (in cystic fibrosis C38 cells); 0.005 µmol/min/mg (in cystic fibrosis C38 cells with 50% 1 M phosphate buffered saline in reaction mixture)
Source tissue: epithelial cell; lymphoid cell
Names used: arylsulfatase B

Bhattacharyya, S.; Kotlo, K.; Shukla, S.; Danziger, R.S.; Tobacman, J.K. Distinct effects of N-acetylgalactosamine-4-sulfatase and galactose-6-sulfatase expression on chondroitin sulfates (2008), J. Biol. Chem., 283, 9523-9530.
Organisms: Homo sapiens
Protein: ARSB (P15848) (ARSB (P15848): precursor)
Substrates and products: 4-methylumbelliferyl sulfate + H2O -> 4-methylumbelliferone + sulfate; 4-methylumbelliferyl sulfate + H2O -> sulfate + 4-methylumbelliferone; chondroitin 4-sulfate + H2O -> chondroitin + sulfate; chondroitin sulfate + H2O -> chondroitin + sulfate; dermatan sulfate + H2O -> dermatan + sulfate; sulfated glycosaminoglycan + H2O -> glycosaminoglycan + sulfate
Function: malfunction (deficiencies of N-acetylgalactosamine-4-sulfatase is associated with the mucopolysaccharidoses); metabolism (modification of expression of the enzyme regulates the content of chondroitin sulfate)
Localisation: lysosome
pH optimum: 5.6 (assay at)
Cloning: expression in MCF-7 cells; expression in MCF-7 cells. Following overexpression of the enzyme, total sulfated glycosaminoglycans, chondroitin 4-sulfate, and chondroitin sulfates declines significantly
Names used: arylsulfatase B; ASB; N-acetylgalactosamine-4-sulfatase

Auclair, D.; Hopwood, J.J.; Lemontt, J.F.; Chen, L.; Byers, S. Long-term intra-articular administration of recombinant human N-acetylgalactosamine-4-sulfatase in feline mucopolysaccharidosis VI (2007), Mol. Genet. Metab., 91, 352-361.
Organisms: Homo sapiens
Substrates and products: chondroitin sulfate + H2O -> chondroitin + sulfate; dermatan sulfate + H2O -> dermatan + sulfate
Application: medicine (application of recombinant enzyme may give improvement in mucopolysaccheridosis VI)
Names used: N-acetylgalactosamine-4-sulfatase (recombinant)

Saito, S.; Ohno, K.; Sugawara, K.; Sakuraba, H. Structural and clinical implications of amino acid substitutions in N-acetylgalactosamine-4-sulfatase: Insight into mucopolysaccharidosis type VI (2008), Mol. Genet. Metab., 93, 419-425.
Organisms: Homo sapiens
Protein: ARSB (P15848)
Variants: C405Y (associated with the attenuated phenotype of mucopolysaccharidosis type VI); C447F (associated with the severe phenotype of mucopolysaccharidosis type VI); C447S (associated with the severe phenotype of mucopolysaccharidosis type VI); C521Y (causes large structural changes, associated with the severe phenotype of mucopolysaccharidosis type VI); D54N (associated with the severe phenotype of mucopolysaccharidosis type VI); D83Y (associated with the attenuated phenotype of mucopolysaccharidosis type VI); G137V (causes small structural changes, associated with the attenuated phenotype of mucopolysaccharidosis type VI); G144R (causes large structural changes, associated with the severe phenotype of mucopolysaccharidosis type VI); G171D (associated with the attenuated phenotype of mucopolysaccharidosis type VI); G171S (associated with the attenuated phenotype of mucopolysaccharidosis type VI); G302R (associated with the severe phenotype of mucopolysaccharidosis type VI); H393P (causes large structural changes, associated with the severe phenotype of mucopolysaccharidosis type VI); H430R (associated with the attenuated phenotype of mucopolysaccharidosis type VI); I296N (associated with the severe phenotype of mucopolysaccharidosis type VI); K439E (associated with the severe phenotype of mucopolysaccharidosis type VI); L360P (associated with the attenuated phenotype of mucopolysaccharidosis type VI); L472P (associated with the attenuated phenotype of mucopolysaccharidosis type VI); L72R (associated with the severe phenotype of mucopolysaccharidosis type VI); L98P (associated with the attenuated phenotype of mucopolysaccharidosis type VI); P116H (associated with the severe phenotype of mucopolysaccharidosis type VI); P531R (associated with the attenuated phenotype of mucopolysaccharidosis type VI); R102H (associated with the attenuated phenotype of mucopolysaccharidosis type VI); R152W (associated with the attenuated phenotype of mucopolysaccharidosis type VI); R434I (associated with the attenuated phenotype of mucopolysaccharidosis type VI); R95Q (causes large structural changes, associated with the severe phenotype of mucopolysaccharidosis type VI); S384N (associated with the severe phenotype of mucopolysaccharidosis type VI); S65F (associated with the attenuated phenotype of mucopolysaccharidosis type VI); T442M (associated with the attenuated phenotype of mucopolysaccharidosis type VI); T442R (associated with the attenuated phenotype of mucopolysaccharidosis type VI); W146L (associated with the severe phenotype of mucopolysaccharidosis type VI); W146R (associated with the severe phenotype of mucopolysaccharidosis type VI); W146S (associated with the severe phenotype of mucopolysaccharidosis type VI); W353R (associated with the severe phenotype of mucopolysaccharidosis type VI); Y210C (causes small structural changes, associated with the attenuated phenotype of mucopolysaccharidosis type VI)
Names used: N-acetylgalactosamine-4-sulfatase

Bhattacharyya, S.; Tobacman, J.K. Arylsulfatase B regulates colonic epithelial cell migration by effects on MMP9 expression and RhoA activation (2009), Clin. Exp. Metastasis, 26, 535-545.
Organisms: Homo sapiens
Substrates and products: 4-methylumbelliferyl sulfate + H2O -> 4-methylumbelliferol + sulfate; N-acetyl-D-galactosamine 4-sulfate + H2O -> N-acetyl-D-galactosamine + sulfate
Localisation: lysosome
Source tissue: colonic epithelial cell; colonocyte; NCM-460 cell; T-84 cell
Application: medicine (deficiency of arylsulfatase B causes mucopolysaccharidosis VI (Maroteaux-Lamy Syndrome))
Names used: 4-sulfatase; ARSB; arylsulfatase B; ASB; N-acetylgalactosamine-4-sulfatase

Garrido, E.; Cormand, B.; Hopwood, J.J.; Chabas, A.; Grinberg, D.; Vilageliu, L. Maroteaux-Lamy syndrome: functional characterization of pathogenic mutations and polymorphisms in the arylsulfatase B gene (2008), Mol. Genet. Metab., 94, 305-312.
Organisms: Homo sapiens
Substrates and products: 4-nitrocatechol sulfate + H2O -> 4-nitrocatechol + sulfate; dermatan sulfate + H2O -> dermatan + sulfate
Localisation: lysosome
Variants: C447F (mutant shows very low level of activity, the expressed mutation significantly reduces the amount of mature protein, the ARSB mutation has a significant effect on enzyme activity, protein processing and mRNA stability); G308R (mutant shows very low level of activity, the expressed mutation significantly reduces the amount of mature protein, the ARSB mutation has a significant effect on enzyme activity, protein processing and mRNA stability); L472P (mutant shows very low level of activity, the expressed mutation significantly reduces the amount of mature protein, the ARSB mutation has a significant effect on enzyme activity, protein processing and mRNA stability); L82R (mutant shows very low level of activity, the expressed mutation significantly reduces the amount of mature protein, the ARSB mutation has a significant effect on enzyme activity, protein processing and mRNA stability); P313A (mutant shows very low level of activity, the expressed mutation significantly reduces the amount of mature protein, the ARSB mutation has a significant effect on enzyme activity, protein processing and mRNA stability); S240F (mutant shows very low level of activity, the expressed mutation significantly reduces the amount of mature protein, the ARSB mutation has a significant effect on enzyme activity, protein processing and mRNA stability); Y138C (mutant shows very low level of activity, the expressed mutation significantly reduces the amount of mature protein, the ARSB mutation has a significant effect on enzyme activity, protein processing and mRNA stability)
Cloning: mutants are expressed in COS-7 cells
Names used: 4-sulfatase; ARSB; arylsulfatase B; N-acetylgalactosamine-4-sulfatase

Harmatz, P.; Giugliani, R.; Schwartz, I.V.; Guffon, N.; Teles, E.L.; Miranda, M.C.; Wraith, J.E.; Beck, M.; Arash, L.; Scarpa, M.; Ketteridge, D.; Hopwood, J.J.; Plecko, B.; Steiner, R.; Whitley, C.B.; Kaplan, P.; Yu, Z.F.; Swiedler, S.J.; Decker, C.; Decker, C. Long-term follow-up of endurance and safety outcomes during enzyme replacement therapy for mucopolysaccharidosis VI: Final results of three clinical studies of recombinant human N-acetylgalactosamine 4-sulfatase (2008), Mol. Genet. Metab., 94, 469-475.
Organisms: Homo sapiens
Substrates and products: dermatan sulfate + H2O -> dermatan + sulfate
Localisation: lysosome
Cloning: expressed in Escherichia coli
Application: medicine (mucopolysaccharidosis type VI is a lysosomal storage disease in which deficient activity of the enzyme arylsulfatase B impairs the stepwise degradation of the glycosaminoglycan dermatan sulfate)
Names used: arylsulfatase B; ASB; N-acetylgalactosamine 4-sulfatase

Bhattacharyya, S.; Solakyildirim, K.; Zhang, Z.; Chen, M.L.; Linhardt, R.J.; Tobacman, J.K. Cell-bound IL-8 increases in bronchial epithelial cells after arylsulfatase B silencing due to sequestration with chondroitin-4-sulfate (2010), Am. J. Respir. Cell Mol. Biol., 42, 51-61.
Organisms: Homo sapiens
Substrates and products: 4-methylumbelliferyl sulfate + H2O -> 4-methylumbelliferone + sulfate
Function: physiological function (ASB and chondroitin 4-sulafte are involved in regulation of interleukin-8 secretion)
Localisation: cell membrane; lysosome
Source tissue: C38 cell; epithelial cell (bronchial); IB3-1 cell
Variants: ASB silencing in IB3-1 and C38 bronchial epithelial cell lines and in primary bronchial epithelial cells, leading to reduced ASB activity, chondroitin 4-sulfate content, and increased interleukin-8 content associated to the cell membranes instead of secreted. Neutrophil attraction to the cell lysate is increased in ABS silencing, overview
pH optimum: 5.6 (assay at)
Names used: arylsulfatase B; ASB

Pungor, E.; Hague, C.M.; Chen, G.; Lemontt, J.F.; Dvorak-Ewell, M.; Prince, W.S. Development of a functional bioassay for arylsulfatase B using the natural substrates of the enzyme (2009), Anal. Biochem., 395, 144-150.
Organisms: Homo sapiens
Natural substrates and products: chondroitin sulfate + H2O -> ?; dermatan sulfate + H2O -> ?; ASB is a lysosomal exohydrolase, cleaving the 4-sulfate from the N-acetylgalactosamine-4-sulfate residue at the nonreducing terminal of glycosaminoglycan structures
Function: malfunction (ASB-deficient cells accumulate dermatan sulfate and chondroitin sulfate, which may be partially hydrolyzed by other lysosomal hydrolases)
Localisation: lysosome
Source tissue: fibroblast
Variants: C53S (the mutation causes ASB-deficiency, phenoytpe, overview. The enzyme is taken up into cultured ASB-deficient human fibroblasts, GM00519 cells, and translocates to the lysosomes, it is catalytically active. The enzyme enters target cells predominantly through the CI-M6P receptor. The uptake of rhASB is able to restore lysosomal function in an in vitro cell-based assay)
pH optimum: 8.2 (assay at)
Temperature optimum: 37 °C (assay at)
Cloning: expression of ASB C53S mutant in CHO cells
Names used: arylsulfatase B; ASB

Bhattacharyya, S.; Kotlo, K.; Danziger, R.; Tobacman, J.K. Arylsulfatase B regulates interaction of chondroitin-4-sulfate and kininogen in renal epithelial cells (2010), Biochim. Biophys. Acta, 1802, 472-477.
Organisms: Homo sapiens, Rattus norvegicus
Natural substrates and products: chondroitin 4-sulfate + H2O -> chondroitin + sulfate [Rattus norvegicus]; chondroitin sulfate + H2O -> ? [Homo sapiens, Rattus norvegicus]; dermatan sulfate + H2O -> ? [Homo sapiens, Rattus norvegicus]; ARSB removes 4-sulfate groups from the nonreducing end of chondroitin-4-sulfate and dermatan sulfate [Homo sapiens, Rattus norvegicus]
Substrates and products: 4-methylumbelliferyl sulfate + H2O -> ? [Rattus norvegicus]
Metals and ions: chloride (affects the enzyme activity) [Homo sapiens, Rattus norvegicus]; phosphate (affects the enzyme activity) [Homo sapiens, Rattus norvegicus]
Function: malfunction (arylsulfatase B is associated with the lysosomal storage disease mucopolysaccharidosis VI) [Homo sapiens]; malfunction (silencing or overexpression of ASB in normal rat kidney epithelial cells in tissue culture modifies the content of total sulfated glycosaminoglycans, C4S, kininogen, and bradykinin in spent media and cell lysates. Treatment of the cultured cells with chondroitinase ABC also increases the secretion of bradykinin into the spent media and reduces the C4S-associated kininogen. When ASB is overexpressed, the cellular kininogen that associates with C4S declines, suggesting a vital role for chondroitin-4-sulfation in regulating the kininogen-C4S interaction) [Rattus norvegicus]; physiological function (arylsulfatase B regulates interaction of chondroitin-4-sulfate and kininogen in renal epithelial cells. ASB activity may provide a link between salt responsiveness and the bradykinin-associated mechanism of blood pressure regulation) [Homo sapiens, Rattus norvegicus]; physiological function (ASB, owing to its effect on chondroitin-4-sulfation, impacts on the kininogen-bradykinin axis and, thereby, may influence blood pressure) [Rattus norvegicus]
Localisation: lysosome [Homo sapiens, Rattus norvegicus]
Source tissue: breast [Homo sapiens]; epithelial cell [Rattus norvegicus]; epithelial cell (brochial and renal) [Homo sapiens]; epithelial cell (renal) [Rattus norvegicus]; kidney [Homo sapiens, Rattus norvegicus]; lung [Homo sapiens]; MCF-7 cell [Homo sapiens]; NRK-52E cell (or NRK-E52 cell, renal epithelial cell) [Rattus norvegicus]
Variants: ASB silencing and overexpression are associated with alterations in syndecan-1 and decorin expression in MCF-7 cells and in IL-8 secretion in human bronchial epithelial cells. Silencing or overexpression of ASB in normal rat kidney epithelial cells in tissue culture modified the content of total sulfated glycosaminoglycans, chondroitin 4-sulfate, kininogen, and bradykinin in spent media and cell lysates. When ASB is overexpressed, the cellular kininogen that associated with C4S declines [Homo sapiens]; ASB silencing or overexpression, silencing leads to reduced ASB activity, which than leads to increased chondroitin-4-sulfation, increased binding of kininogen, and reduced bradykinin release [Rattus norvegicus]
Names used: ARSB [Homo sapiens, Rattus norvegicus]; arylsulfatase B [Homo sapiens, Rattus norvegicus]; ASB [Homo sapiens, Rattus norvegicus]; N-acetylgalactosamine 4-sulfatase [Homo sapiens, Rattus norvegicus]

Villani, G.R.; Grosso, M.; Pontarelli, G.; Chierchia, A.; Sessa, R.; Sibilio, M.; Parenti, G.; Di Natale, P. Large deletion involving exon 5 of the arylsulfatase B gene caused apparent homozygosity in a mucopolysaccharidosis type VI patient (2010), Genet. Test. Mol. Biomarkers, 14, 113-120.
Organisms: Homo sapiens
Function: malfunction (ARSB mutations are involved in mucopolysaccharidosis type VI, i.e. MPS VI, Maroteaux-Lamy syndrome)
Localisation: lysosome
Source tissue: fibroblast
Variants: a large deletion, c.899-1142del, e.iminates the whole exon5, the large deletion mutation g.99367-102002del involves exon 5 and parts of introns 4 and 5 of the arylsulfatase B gene leading to a frameshift and causing apparent homozygosity in a mucopolysaccharidosis type VI patient; R315X (a narturally occuring mutationiin exon 5 of the ARSB gene causing reduced enzyme activity)
Cloning: ARSB, genotyping of wild-type and mutants
Names used: ARSB; arylsulfatase B

Harmatz, P.; Yu, Z.F.; Giugliani, R.; Schwartz, I.V.; Guffon, N.; Teles, E.L.; Miranda, M.C.; Wraith, J.E.; Beck, M.; Arash, L.; Scarpa, M.; Ketteridge, D.; Hopwood, J.J.; Plecko, B.; Steiner, R.; Whitley, C.B.; Kaplan, P.; Swiedler, S.J.; Hardy, K.; Berger, K.I.; Decker, C. Enzyme replacement therapy for mucopolysaccharidosis VI: evaluation of long-term pulmonary function in patients treated with recombinant human N-acetylgalactosamine 4-sulfatase (2010), J. Inherit. Metab. Dis., 33, 51-60.
Organisms: Homo sapiens
Function: malfunction (mucopolysaccharidosis type VI, i.e. MPS VI or Maroteaux-Lamy syndrome, is a lysosomal storage disease in which deficient activity of the enzyme N-acetylgalactosamine 4-sulfatase impairs the stepwise degradation of the glycosaminoglycan dermatan sulfate)
Localisation: lysosome
Application: medicine (usage of ASB for enzyme replacement therapy in mucopolysaccharidosis type VI, overview)
Names used: arylsulfatase B; ASB; N-acetylgalactosamine 4-sulfatase

Munoz-Rojas, M.V.; Horovitz, D.D.; Jardim, L.B.; Raymundo, M.; Llerena, J.C.; de Magalhaes, T.d.e..S.; Vieira, T.A.; Costa, R.; Kakkis, E.; Giugliani, R. Intrathecal administration of recombinant human N-acetylgalactosamine 4-sulfatase to a MPS VI patient with pachymeningitis cervicalis (2010), Mol. Genet. Metab., 99, 346-350.
Organisms: Homo sapiens
Function: malfunction (mucopolysaccharidosis VI, MPS VI or Maroteaux-Lamy syndrome, is an inherited metabolic disease caused by the deficiency of N-acetylgalactosamine 4-sulfatase. In the absence of this enzyme, the stepwise degradation of the glycosaminoglycan dermatan sulfate is blocked, resulting in intracellular accumulation of the substrate into the lysosomes, leading to a progressive disorder with multiple organ and tissue involvement)
Localisation: lysosome
Application: medicine (intrathecal administration of recombinant human N-acetylgalactosamine 4-sulfatase to a MPS VI patient with pachymeningitis cervicalis, overview)
Names used: arylsulfatase B; ASB; N-acetylgalactosamine 4-sulfatase

Prabhu, S.V.; Bhattacharyya, S.; Guzman-Hartman, G.; Macias, V.; Kajdacsy-Balla, A.; Tobacman, J.K. Extra-lysosomal localization of arylsulfatase B in human colonic epithelium (2011), J. Histochem. Cytochem., 59, 328-335.
Organisms: Homo sapiens
Natural substrates and products: chondroitin-4-sulfate + H2O -> chondroitin + sulfate (arylsulfatase B removes 4-sulfate groups from the sulfated glycosaminoglycans chondroitin-4-sulfate and dermatan sulfate); dermatan sulfate + H2O -> dermatan + sulfate (arylsulfatase B removes 4-sulfate groups from the sulfated glycosaminoglycans chondroitin-4-sulfate and dermatan sulfate)
Function: malfunction (ARSB enzymatic activity is significantly greater in normal than in malignant tissue); malfunction (inborn deficiency of ARSB leads to the lysosomal storage disease mucopolysaccharidosis VI, characterized by accumulation of sulfated glycosaminoglycans in vital organs, disruption of normal physiological processes, severe morbidity, and premature death); physiological function (arylsulfatase B removes 4-sulfate groups from the sulfated glycosaminoglycans chondroitin-4-sulfate and dermatan sulfate)
Expression: differences in distribution, intensity, and pattern of ARSB staining among normal colon, adenomas, and adenocarcinomas is shown. Distinctive, intense luminal membrane staining is present in the normal epithelial cells but reduced in the malignancies and less in the grade 3 than in the grade 1 adenocarcinomas. In the normal cores, a distinctive pattern of intense cytoplasmic positivity at the luminal surface is followed by reduced staining deeper in the crypts
Localisation: cell membrane; extra-lysosomal enzyme localization; nucleus
Source tissue: adenocarcinoma cell (ARSB enzymatic activity is significantly greater in normal than in malignant tissue); adenoma cell (ARSB enzymatic activity is significantly greater in normal than in malignant tissue); bronchial epithelium; cerebrovascular cell; colon; colonic adenocarcinoma cell; colonic adenoma cell; colonic epithelium; colonic epithelium (ARSB enzymatic activity is significantly greater in normal than in malignant tissue); hepatocyte; differences in distribution, intensity, and pattern of ARSB staining among normal colon, adenomas, and adenocarcinomas, overview. Distinctive, intense luminal membrane staining is present in the normal epithelial cells but reduced in the malignancies and less in the grade 3 than in the grade 1 adenocarcinomas. ARSB enzymatic activity is significantly greater in normal than in malignant tissue, detailed overview
Application: diagnostics (altered ARSB immunostaining and reduced activity may be useful indicators of malignant transformation in human colonic tissue)
Names used: ARSB; arylsulfatase B; ASB

Auclair, D.; Finnie, J.; White, J.; Nielsen, T.; Fuller, M.; Kakkis, E.; Cheng, A.; ONeill, C.; Hopwood, J. Repeated intrathecal injections of recombinant human 4-sulphatase remove dural storage in mature mucopolysaccharidosis VI cats primed with a short-course tolerisation regimen (2010), Mol. Genet. Metab., 99, 132-141.
Organisms: Homo sapiens
Function: a relatively high rate of immunotolerance towards recombinant human N-acetylgalactosamine-4-sulfatase can be achieved in MPS-VI cats with a shortcourse tolerisation regimen ultimately permitting removal of lysosomal storage within the dura mater with the use of intrathecal therapy
Source tissue: commercial preparation (recombinant enzyme)
Application: a relatively high rate of immunotolerance towards recombinant human N-acetylgalactosamine-4-sulfatase can be achieved in MPS-VI cats with a shortcourse tolerisation regimen ultimately permitting removal of lysosomal storage within the dura mater with the use of intrathecal therapy
Names used: 4-sulphatase; ASB; N-acetylgalactosamine-4-sulphatase

Zhang, X.; Bhattacharyya, S.; Kusumo, H.; Goodlett, C.R.; Tobacman, J.K.; Guizzetti, M. Arylsulfatase B modulates neurite outgrowth via astrocyte chondroitin-4-sulfate: dysregulation by ethanol (2014), Glia, 62, 259-271.
Organisms: Rattus norvegicus
Protein: Arsb (P50430)
Inhibitors (-): ethanol (astrocyte treatment with ethanol inhibits the activity of arylsulfatase B, and triggers the degradation of chondroitin-4-sulfate, increases total sulfated glycosaminoglycans, chondroitin-4-sulfate and neurocan core-protein content and inhibits neurite outgrowth in neurons cocultured with ethanol-treated astrocytes in vitro. Ethanol also inhibits arylsulfatase B activity and increases sulfated glycosaminoglycans and neurocan levels in the developing hippocampus after in vivo ethanol exposure)
Function: physiological function (astrocyte treatment with ethanol inhibits the activity of arylsulfatase B, and triggers the degradation of chondroitin-4-sulfate, increases total sulfated glycosaminoglycans, chondroitin-4-sulfate and neurocan core-protein content and inhibits neurite outgrowth in neurons cocultured with ethanol-treated astrocytes in vitro. Ethanol also inhibits arylsulfatase B activity and increases sulfated glycosaminoglycans and neurocan levels in the developing hippocampus after in vivo ethanol exposure. Arylsulfatase B silencing increases the levels of sulfated glycosaminoglycans, chondroitin-4-sulfate, and neurocan in astrocytes and inhibits neurite outgrowth in cocultured neurons)
Source tissue: astrocyte; hippocampus
Names used: ARSB; arylsulfatase B

Kotlo, K.; Bhattacharyya, S.; Yang, B.; Feferman, L.; Tejaskumar, S.; Linhardt, R.; Danziger, R.; Tobacman, J.K. Impact of salt exposure on N-acetylgalactosamine-4-sulfatase (arylsulfatase B) activity, glycosaminoglycans, kininogen, and bradykinin (2013), Glycoconj. J., 30, 667-676.
Organisms: Rattus norvegicus
Protein: Arsb (P50430)
Source tissue: epithelial cell; kidney
Application: medicine (in the renal tissue of Dahl salt-sensitive rats exposed to high salt diet, arylsulfatase B activity is significantly less than in Dahl salt-sensitive rats exposed to low salt diet, and chondroitin-4-sulfate and total sulfated glycosaminoglycan content are significantly greater. A marked increase in chondroitin-4-sulfate disaccharidesis observed in the renal tissue of the rats exposed to high salt diet. Unsulfated, hyaluronan-derived disaccharides are increased in the rats on the low salt diet. In the rats on high salt diet, with lower arylsulfatase B activity and higher chondroitin-4-sulfate levels, cell-bound, high-molecular weight kininogen is greater and urinary bradykinin is lower. Arylsulfatase B activity in renal tissue and normal rat kidney cells declines when exogenous chloride concentration is increased in vitro); nutrition (in the renal tissue of Dahl salt-sensitive rats exposed to high salt diet, arylsulfatase B activity is significantly less than in Dahl salt-sensitive rats exposed to low salt diet, and chondroitin-4-sulfate and total sulfated glycosaminoglycan content are significantly greater. A marked increase in chondroitin-4-sulfate disaccharidesis observed in the renal tissue of the rats exposed to high salt diet. Unsulfated, hyaluronan-derived disaccharides are increased in the rats on the low salt diet. In the rats on high salt diet, with lower arylsulfatase B activity and higher chondroitin-4-sulfate levels, cell-bound, high-molecular weight kininogen is greater and urinary bradykinin is lower. Arylsulfatase B activity in renal tissue and normal rat kidney cells declines when exogenous chloride concentration is increased in vitro)

Feferman, L.; Bhattacharyya, S.; Birch, L.; Prins, G.S.; Tobacman, J.K. Differential effects of estrogen exposure on arylsulfatase B, galactose-6-sulfatase, and steroid sulfatase in rat prostate development (2014), J. Steroid Biochem. Mol. Biol., 143, 105-114.
Organisms: Rattus norvegicus
Protein: Arsb (P50430)
Function: physiological function (in post-natal ventral rat prostate, a distinct and reciprocal localization of arylsulfatase B and N-acetylgalactosamine-6-sulfatase is seen, with arylsulfatase B predominant in the stroma and N-acetylgalactosamine-6-sulfatase predominant in the epithelium. Control arylsulfatase B activity increases significantly between days 5 and 30, but following estrogen exposure, activity is reduced and the observed increase on day 30 is inhibited)
Source tissue: prostate (in post-natal ventral rat prostate, a distinct and reciprocal localization of arylsulfatase B and N-acetylgalactosamine-6-sulfatase is seen, with arylsulfatase B predominant in the stroma and N-acetylgalactosamine-6-sulfatase predominant in the epithelium. Control arylsulfatase B activity increases significantly between days 5 and 30, but following estrogen exposure, activity is reduced and the observed increase on day 30 is inhibited)

Bhattacharyya, S.; Feferman, L.; Tobacman, J.K. Arylsulfatase B regulates versican expression by galectin-3 and AP-1 mediated transcriptional effects (2013), Oncogene, 33, 5467-5476.
Organisms: Homo sapiens
Protein: GALNS (P34059)
Function: physiological function (in human prostate stromal and epithelial cells, when arylsulfatase B is silenced, chondroitin-4-sulfate, versican and versican promoter activity increase, and the galectin-3 that co-immunoprecipitates with chondroitin-4-sulfate declines. Galectin-3 silencing inhibits the arylsulfatase B-silencing-induced increases in versican and versican promoter due to effects on the AP-1-binding site in the versican promoter)
Source tissue: prostate (prostrate stromal and epithelial cells)

Feferman, L.; Bhattacharyya, S.; Deaton, R.; Gann, P.; Guzman, G.; Kajdacsy-Balla, A.; Tobacman, J.K. Arylsulfatase B (N-acetylgalactosamine-4-sulfatase): potential role as a biomarker in prostate cancer (2013), Prostate Cancer Prostatic. Dis., 16, 277-284.
Organisms: Homo sapiens
Source tissue: prostate (prostate cancer)
Application: medicine (in prostatic malignancy, activity of arylsulfatase B declines. Arylsulfatase B may be useful as a biomarker of prostate cancer. In 82% of paired cases, the biochemical recurrences show lower arylsulfatase B immunostaining at the time of prostatectomy. Arylsulfatase B immunostaining is inversely associated with Gleason scores for epithelial and stromal compartments separately and in combination. Arylsulfatase B activity is significantly less in the malignant compared to normal tissue. In association with reduced arylsulfatase B activity, total sulfated glycosaminoglycans and chondroitin-4-sulfate content are increased in the malignant prostatic tissue, and the chondroitin-4-sulfate containing matrix proteoglycan versican is also increased)